Downstream analysis of Wnt-related gene expression from aged animals predicts a decrease in cell viability and transcription of RNA
NT-020 treatment reduces inflammation and augments Nrf-2 and Wnt signaling in aged rats. Antwoine Flowers, et al. J Neuroinflammation. 2015;12:174. PMC4574066, F2

a Downstream analysis of Wnt-related gene expression from aged animals predicts a decrease in cell viability and transcription of RNA. b Analysis of upstream regulators of cytokine expression in animals supplemented with NT-020 predicts a decrease in the activity of the p65 subunit of NF-κB (RELA) and an increase in corticosterone activity as determined by the concordant activity of their identified downstream targets. c Downstream analysis of gene expression predicts a decrease in NO synthesis, TH1 immune response, and influx of granulocytes as a result of the modulation in indicated gene activity. d Upstream analysis of the Wnt pathway predicts inhibited activity of Sonic Hedgehog (SHH) and EGF receptor

Automatic matches of the figure's words to Homo sapiens gene names (unchecked): CORT, RELA, FOSL1, ETS2, IL10, CCND1, IL4, MYC, SFRP2, TLE1, SOX9, SHH, EGFR, IL18, CCL2, TLR4, SERP2, BMP4, IL1A, LIF, IRAK1
Automatic matches of the figure's words to Mus musculus gene names (unchecked): Cort, Rela, Fosl1, Ets2, Il10, Gf2, Ccnd1, Il4, Myc, Sfrp2, Tle1, Sox9, Shh, Egfr, Il18, Ccl2, Tlr4, Serp2, Bmp4, Il1a, Lif, Irak1
